Regulon: T-box(Tyr) regulon
Species: Oceanobacillus iheyensis HTE831
Database: RegPrecise 3
Biological process: Amino acid metabolism
Effector: Tyr-tRNA
Regulator family: RF00230
Regulog: T-box(Tyr) - Bacillales
Regulator type: RNA regulatory element
Size: 2 genes in 2 operons
Method: comparative genomics reconstruction; positions are relative to the first gene's start codon

Regulated operons:
- tyrS. Element: CTTAAATACGAAGAA... at -264 (score 112.8). Genes: tyrS (OB2218): Tyrosyl-tRNA synthetase (EC 6.1.1.1).
- tyrT. Element: ACAATTAGAGATTCG... at -220 (score 75.2). Genes: tyrT (OB1118): Predicted tyrosine transporter, NhaC family.
